Relations of Homo sapiens choline phosphate(1-) in HumanCyc, through Pathway Commons
Pathway Commons derived these pairs by rule from the database's reactions. Any PMIDs belong to those reactions, and may not test the pair.

choline phosphate(1-) is produced from CDP-choline(1-); sphingomyelin d18:1(1+) [PMID 10823942].
choline phosphate(1-) is used to produce choline [PMID 15175005].